peptidylprolyl isomerase
Rhea reaction RHEA:16237 (part 1 of 4)

Enzyme classification: EC 5.2.1.8, peptidylprolyl isomerase
Equation: [protein]-peptidylproline (omega=180) = [protein]-peptidylproline (omega=0)
Left side:
- [protein]-peptidylproline (omega=180): GENERIC:10748; reactive part peptidylproline (omega=180) residue (CHEBI:83834)
Right side:
- [protein]-peptidylproline (omega=0): GENERIC:10747; reactive part peptidylproline (omega=0) residue (CHEBI:83833)
Reaction SMILES (left to right): *C(=O)[C@@H]1CCCN1C(*)=O>>*C(=O)[C@@H]1CCCN1C(*)=O
Status: approved, chemically balanced.
Gene Ontology function: GO:0003755 peptidyl-prolyl cis-trans isomerase activity
Cross-references: EcoCyc PEPTIDYLPROLYL-ISOMERASE-RXN; MetaCyc PEPTIDYLPROLYL-ISOMERASE-RXN; KEGG R04273

Enzymes curated in Swiss-Prot (1508 proteins, 848 organisms):
- Arabidopsis thaliana (Mouse-ear cress): CYP26-2, Peptidyl-prolyl cis-trans isomerase CYP26-2, chloroplastic (F4HTT6); FKBP43, Peptidyl-prolyl cis-trans isomerase FKBP43 (F4J9Q6); FKBP16-3, Peptidyl-prolyl cis-trans isomerase FKBP16-3, chloroplastic (O22870); CYP21-1, Peptidyl-prolyl cis-trans isomerase CYP21-1 (O49605); CYP28, Peptidyl-prolyl cis-trans isomerase CYP28, chloroplastic (O65220); FKBP17-1, Peptidyl-prolyl cis-trans isomerase FKBP17-1, chloroplastic (O81864); CYP18-3, Peptidyl-prolyl cis-trans isomerase CYP18-3 (P34790); CYP20-3, Peptidyl-prolyl cis-trans isomerase CYP20-3, chloroplastic (P34791); CYP37, Peptidyl-prolyl cis-trans isomerase CYP37, chloroplastic (P82869); FKBP20-2, Peptidyl-prolyl cis-trans isomerase FKBP20-2, chloroplastic (Q0WRJ7; curator inference); CYP19-3, Peptidyl-prolyl cis-trans isomerase CYP19-3 (Q38867); CYP19-1, Peptidyl-prolyl cis-trans isomerase CYP19-1 (Q38900; by similarity); FKBP62, Peptidyl-prolyl cis-trans isomerase FKBP62 (Q38931); FKBP15-1, Peptidyl-prolyl cis-trans isomerase FKBP15-1 (Q38935); FKBP15-2, Peptidyl-prolyl cis-trans isomerase FKBP15-2 (Q38936); CYP18-4, Peptidyl-prolyl cis-trans isomerase CYP18-4 (Q42406); CYP59, Peptidyl-prolyl cis-trans isomerase CYP59 (Q6Q151); CYP57, Peptidyl-prolyl cis-trans isomerase CYP57 (Q6Q152); PAS1, Peptidyl-prolyl cis-trans isomerase PASTICCINO1 (Q7DMA9); CYP21-2, Peptidyl-prolyl cis-trans isomerase CYP21-2 (Q8L8W5); FKBP17-3, Peptidyl-prolyl cis-trans isomerase FKBP17-3, chloroplastic (Q8LB65); CYP19-4, Peptidyl-prolyl cis-trans isomerase CYP19-4 (Q8LDP4; curator inference; PMID:10715321); CYP23, Peptidyl-prolyl cis-trans isomerase CYP23 (Q8LDR3); FKBP12, Peptidyl-prolyl cis-trans isomerase FKBP12 (Q8LGG0); CYP95, Peptidyl-prolyl cis-trans isomerase CYP95 (Q8RWY7); TIG, Trigger factor-like protein TIG, Chloroplastic (Q8S9L5); CYP71, Peptidyl-prolyl cis-trans isomerase CYP71 (Q8W4D0; experimental; PMID:33098102); FKBP53, Peptidyl-prolyl cis-trans isomerase FKBP53 (Q93ZG9); FKBP16-1, Peptidyl-prolyl cis-trans isomerase FKBP16-1, chloroplastic (Q944B0); CYP21-3, Peptidyl-prolyl cis-trans isomerase CYP21-3, mitochondrial (Q94A16); PNSL5, Photosynthetic NDH subunit of lumenal location 5, chloroplastic (Q9ASS6; experimental; PMID:16765949, PMID:23897924); CYP40, Peptidyl-prolyl cis-trans isomerase CYP40 (Q9C566); CYP21-4, Peptidyl-prolyl cis-trans isomerase CYP21-4 (Q9C835); FKBP65, Peptidyl-prolyl cis-trans isomerase FKBP65 (Q9FJL3); CYP65, Peptidyl-prolyl cis-trans isomerase CYP65 (Q9FJX0); FKBP15-3, Peptidyl-prolyl cis-trans isomerase FKBP15-3 (Q9FLB3); FKBP42, Peptidyl-prolyl cis-trans isomerase FKBP42 (Q9LDC0; by sequence model); FKBP17-2, Peptidyl-prolyl cis-trans isomerase FKBP17-2, chloroplastic (Q9LDY5); CYP26-1, Peptidyl-prolyl cis-trans isomerase CYP26-1 (Q9LIK6); FKBP18, Peptidyl-prolyl cis-trans isomerase FKBP18, chloroplastic (Q9LM71); CYP18-1, Peptidyl-prolyl cis-trans isomerase CYP18-1 (Q9LPC7); CYP63, Peptidyl-prolyl cis-trans isomerase CYP63 (Q9LY75); FKBP19, Peptidyl-prolyl cis-trans isomerase FKBP19, chloroplastic (Q9LYR5); FKBP20-1, Peptidyl-prolyl cis-trans isomerase FKBP20-1 (Q9M2S7); FKBP13, Peptidyl-prolyl cis-trans isomerase FKBP13, chloroplastic (Q9SCY2; curator inference); PNSL4, Photosynthetic NDH subunit of lumenal location 4, chloroplastic (Q9SCY3); CYP18-2, Peptidyl-prolyl cis-trans isomerase CYP18-2 (Q9SIH1); CYP19-2, Peptidyl-prolyl cis-trans isomerase CYP19-2 (Q9SKQ0); PIN1, Peptidyl-prolyl cis-trans isomerase Pin1 (Q9SL42); CYP20-1, Peptidyl-prolyl cis-trans isomerase CYP20-1 (Q9SP02); FKBP16-4, Peptidyl-prolyl cis-trans isomerase FKBP16-4, chloroplastic (Q9SR70); CYP38, Peptidyl-prolyl cis-trans isomerase CYP38, chloroplastic (Q9SSA5); CYP22, Peptidyl-prolyl cis-trans isomerase CYP22 (Q9ZVJ4)
- Aspergillus niger: cypB, Peptidyl-prolyl cis-trans isomerase B (Q8X166; experimental; PMID:11810224); cypC, Peptidyl-prolyl cis-trans isomerase-like 1 (Q8X191)
- Caenorhabditis elegans: sig-7, Peptidyl-prolyl cis-trans isomerase sig-7 (G5EEW6; by similarity); cyn-1, Peptidyl-prolyl cis-trans isomerase 1 (P52009); cyn-2, Peptidyl-prolyl cis-trans isomerase 2 (P52010); cyn-3, Peptidyl-prolyl cis-trans isomerase 3 (P52011; physiological direction right-to-left; experimental; PMID:10574961, PMID:8694762); cyn-4, Peptidyl-prolyl cis-trans isomerase 4 (P52012); cyn-5, Peptidyl-prolyl cis-trans isomerase 5 (P52013; experimental; PMID:12215411); cyn-6, Peptidyl-prolyl cis-trans isomerase 6 (P52014); cyn-7, Peptidyl-prolyl cis-trans isomerase 7 (P52015); cyn-8, Peptidyl-prolyl cis-trans isomerase 8 (P52016); cyn-10, Peptidyl-prolyl cis-trans isomerase 10 (P52017); cyn-11, Peptidyl-prolyl cis-trans isomerase 11 (P52018); cyn-9, Peptidyl-prolyl cis-trans isomerase 9 (Q09637)
- Candida albicans (strain SC5314 / ATCC MYA-2876) (Yeast): CYP1, Peptidyl-prolyl cis-trans isomerase (P22011; experimental; PMID:2269432); RBP1, FK506-binding protein 1 (P28870; curator inference; PMID:1563628); RRD2, Serine/threonine-protein phosphatase 2A activator 2 (Q59ST6); FPR3, FK506-binding protein 3 (Q59VR3); CPR6, Peptidyl-prolyl cis-trans isomerase D (Q5ACI8); RRD1, Serine/threonine-protein phosphatase 2A activator 1 (Q5ADP9)
- Catharanthus roseus (Madagascar periwinkle) (Vinca rosea): PCKR1, Peptidyl-prolyl cis-trans isomerase (Q39613; experimental; PMID:24939849)
- Dictyostelium discoideum (Social amoeba): ppil3, Peptidyl-prolyl cis-trans isomerase-like 3 (Q54E95); fkbp5, FK506-binding protein 5 (Q54G21); fkbp3, FK506-binding protein 3 (Q54N80); fkbp4, FK506-binding protein 4 (Q54NB6; by similarity); ppiA, Peptidyl-prolyl cis-trans isomerase A (Q54SM3; by similarity); fkbp2, FK506-binding protein 2 (Q54SR7); ppp2r4B, Probable serine/threonine-protein phosphatase 2A activator 2 (Q54WH6); fkbp6, FK506-binding protein 6 (Q54Y27); fkbp1, FK506-binding protein 1 (Q554J3); ppp2r4A, Probable serine/threonine-protein phosphatase 2A activator 1 (Q55CJ3); cypE, Peptidyl-prolyl cis-trans isomerase cypE (Q9NI62; physiological direction right-to-left; experimental; PMID:11690648); cypB, Peptidyl-prolyl cis-trans isomerase B (Q9TW32); cypD, Peptidyl-prolyl cis-trans isomerase D, mitochondrial (Q9UA41)
- Escherichia coli (strain K12): tig, Trigger factor (P0A850; experimental; PMID:8633085); slyD, FKBP-type peptidyl-prolyl cis-trans isomerase SlyD (P0A9K9; experimental; PMID:16388577); fklB, FKBP-type 22 kDa peptidyl-prolyl cis-trans isomerase (P0A9L3); ppiC, Peptidyl-prolyl cis-trans isomerase C (P0A9L5; experimental; PMID:8163020); surA, Chaperone SurA (P0ABZ6; experimental; PMID:8985185); fkpB, FKBP-type 16 kDa peptidyl-prolyl cis-trans isomerase (P0AEM0; experimental; PMID:9188461); ppiA, Peptidyl-prolyl cis-trans isomerase A (P0AFL3; physiological direction left-to-right and right-to-left; experimental; PMID:2190212); ppiB, Peptidyl-prolyl cis-trans isomerase B (P23869; physiological direction left-to-right; experimental; PMID:1606970, PMID:2007139); fkpA, FKBP-type peptidyl-prolyl cis-trans isomerase FkpA (P45523)
- Haemonchus contortus (Barber pole worm): Peptidyl-prolyl cis-trans isomerase E (Q4G338; experimental; PMID:15830208)
- Homo sapiens (Human): PPIAL4E, Peptidyl-prolyl cis-trans isomerase A-like 4E (A0A075B759; by similarity); PPIAL4H, Peptidyl-prolyl cis-trans isomerase A-like 4H (A0A075B767; by similarity); PPIAL4C, Peptidyl-prolyl cis-trans isomerase A-like 4C (A0A0B4J2A2; by similarity); PPIAL4D, Peptidyl-prolyl cis-trans isomerase A-like 4D (F5H284; by similarity); PPIH, Peptidyl-prolyl cis-trans isomerase H (O43447; experimental; PMID:20676357); FKBP9, Peptidyl-prolyl cis-trans isomerase FKBP9 (O95302); PPIAL4F, Peptidyl-prolyl cis-trans isomerase A-like 4F (P0DN26; by similarity); PPIAL4G, Peptidyl-prolyl cis-trans isomerase A-like 4G (P0DN37; by similarity); PPIB, Peptidyl-prolyl cis-trans isomerase B (P23284; experimental; PMID:20676357); FKBP2, Peptidyl-prolyl cis-trans isomerase FKBP2 (P26885); PPIF, Peptidyl-prolyl cis-trans isomerase F, mitochondrial (P30405; experimental; PMID:20676357); NKTR, NK-tumor recognition protein (P30414; experimental; PMID:20676357); PPIC, Peptidyl-prolyl cis-trans isomerase C (P45877; experimental; PMID:20676357); PPIA, Peptidyl-prolyl cis-trans isomerase A (P62937; experimental; PMID:2001362, PMID:20676357, PMID:21245143, PMID:21593166, PMID:25678563, PMID:19207730, PMID:26095851); FKBP1A, Peptidyl-prolyl cis-trans isomerase FKBP1A (P62942; experimental; PMID:1696686, PMID:1701173); FKBP1B, Peptidyl-prolyl cis-trans isomerase FKBP1B (P68106; experimental; PMID:7513996, PMID:7592869); FKBP3, Peptidyl-prolyl cis-trans isomerase FKBP3 (Q00688); FKBP4, Peptidyl-prolyl cis-trans isomerase FKBP4 (Q02790); PPID, Peptidyl-prolyl cis-trans isomerase D (Q08752; experimental; PMID:11350175, PMID:20676357); PPIG, Peptidyl-prolyl cis-trans isomerase G (Q13427; experimental; PMID:20676357); FKBP5, Peptidyl-prolyl cis-trans isomerase FKBP5 (Q13451; experimental; PMID:11350175); PIN1, Peptidyl-prolyl cis-trans isomerase NIMA-interacting 1 (Q13526; experimental; PMID:21497122, PMID:23623683, PMID:29686383); FKBP8, Peptidyl-prolyl cis-trans isomerase FKBP8 (Q14318; experimental; PMID:15990872); PTPA, Serine/threonine-protein phosphatase 2A activator (Q15257; by similarity); FKBP1C, Peptidyl-prolyl cis-trans isomerase FKBP1C (Q5VVH2; by sequence model); PPIL4, Peptidyl-prolyl cis-trans isomerase-like 4 (Q8WUA2); FKBP10, Peptidyl-prolyl cis-trans isomerase FKBP10 (Q96AY3); PPWD1, Peptidylprolyl isomerase domain and WD repeat-containing protein 1 (Q96BP3; experimental; PMID:20676357); PPIL3, Peptidyl-prolyl cis-trans isomerase-like 3 (Q9H2H8); FKBP14, Peptidyl-prolyl cis-trans isomerase FKBP14 (Q9NWM8; experimental; PMID:24821723); FKBP11, Peptidyl-prolyl cis-trans isomerase FKBP11 (Q9NYL4); PPIE, Peptidyl-prolyl cis-trans isomerase E (Q9UNP9; experimental; PMID:11991638, PMID:18258190, PMID:20541251, PMID:20677832, PMID:28076346, PMID:8977107); PIN4, Peptidyl-prolyl cis-trans isomerase NIMA-interacting 4 (Q9Y237); PPIL1, Peptidyl-prolyl cis-trans isomerase-like 1 (Q9Y3C6; experimental; PMID:16595688, PMID:33220177); PPIAL4A, Peptidyl-prolyl cis-trans isomerase A-like 4A (Q9Y536; by similarity); FKBP7, Peptidyl-prolyl cis-trans isomerase FKBP7 (Q9Y680)
- Methanothermobacter thermautotrophicus (strain ATCC 29096 / DSM 1053 / JCM 10044 / NBRC 100330 / Delta H) (Methanobacterium thermoautotrophicum): MTH_1125, Long-type peptidyl-prolyl cis-trans isomerase (O27197; experimental; PMID:10824098)
- Methanothermococcus thermolithotrophicus (Methanococcus thermolithotrophicus): Short-type peptidyl-prolyl cis-trans isomerase (O52980; experimental; PMID:10631007, PMID:9440528)
- Mus musculus (Mouse): Ppig, Peptidyl-prolyl cis-trans isomerase G (A2AR02; by similarity); Fkbp8, Peptidyl-prolyl cis-trans isomerase FKBP8 (O35465); Fkbp7, Peptidyl-prolyl cis-trans isomerase FKBP7 (O54998); Ppia, Peptidyl-prolyl cis-trans isomerase A (P17742; experimental; PMID:24429998, PMID:25678563); Ppib, Peptidyl-prolyl cis-trans isomerase B (P24369; by similarity); Fkbp1a, Peptidyl-prolyl cis-trans isomerase FKBP1A (P26883; by similarity); Ppic, Peptidyl-prolyl cis-trans isomerase C (P30412; experimental; PMID:1652374); Nktr, NK-tumor recognition protein (P30415; by similarity); Fkbp4, Peptidyl-prolyl cis-trans isomerase FKBP4 (P30416); Fkbp2, Peptidyl-prolyl cis-trans isomerase FKBP2 (P45878); Ptpa, Serine/threonine-protein phosphatase 2A activator (P58389; by similarity); Fkbp14, Peptidyl-prolyl cis-trans isomerase FKBP14 (P59024; by similarity); Fkbp10, Peptidyl-prolyl cis-trans isomerase FKBP10 (Q61576; experimental; PMID:7493967); Fkbp3, Peptidyl-prolyl cis-trans isomerase FKBP3 (Q62446); Fkbp5, Peptidyl-prolyl cis-trans isomerase FKBP5 (Q64378; by similarity); Ppwd1, Peptidylprolyl isomerase domain and WD repeat-containing protein 1 (Q8CEC6; by similarity); Ppif, Peptidyl-prolyl cis-trans isomerase F, mitochondrial (Q99KR7; by similarity); Ppid, Peptidyl-prolyl cis-trans isomerase D (Q9CR16; by similarity); Pin4, Peptidyl-prolyl cis-trans isomerase NIMA-interacting 4 (Q9CWW6); Ppil4, Peptidyl-prolyl cis-trans isomerase-like 4 (Q9CXG3); Ppil1, Peptidyl-prolyl cis-trans isomerase-like 1 (Q9D0W5; by similarity); Fkbp11, Peptidyl-prolyl cis-trans isomerase FKBP11 (Q9D1M7); Ppil3, Peptidyl-prolyl cis-trans isomerase-like 3 (Q9D6L8); Ppih, Peptidyl-prolyl cis-trans isomerase H (Q9D868; by similarity); Pin1, Peptidyl-prolyl cis-trans isomerase NIMA-interacting 1 (Q9QUR7; experimental; PMID:29686383); Ppie, Peptidyl-prolyl cis-trans isomerase E (Q9QZH3; by similarity); Fkbp9, Peptidyl-prolyl cis-trans isomerase FKBP9 (Q9Z247); Fkbp1b, Peptidyl-prolyl cis-trans isomerase FKBP1B (Q9Z2I2)
- Mycobacterium tuberculosis (strain ATCC 25618 / H37Rv): tig, Trigger factor (P9WG55; experimental; PMID:36671761); ppiB, Probable peptidyl-prolyl cis-trans isomerase B (P9WHW1); ppiA, Peptidyl-prolyl cis-trans isomerase A (P9WHW3; experimental; PMID:15479239)
- Neurospora crassa (strain ATCC 24698 / 74-OR23-1A / CBS 708.71 / DSM 1257 / FGSC 987): ssp-1, Peptidyl-prolyl cis-trans isomerase ssp-1 (O60045); fkr-5, FK506-binding protein 2 (O60046; experimental; PMID:11034311); csr-1, Peptidyl-prolyl cis-trans isomerase, mitochondrial (P10255); fkr-2, FK506-binding protein 1A (P20080); fkr-3, FK506-binding protein 1B (Q6M981); cyp-10, Peptidyl-prolyl cis-trans isomerase-like 3 (Q6MWS8); ppi-2, Peptidyl-prolyl cis-trans isomerase-like 2 (Q7RXA6); ppi-5, Peptidyl-prolyl cis-trans isomerase pin4 (Q7RYY4); rrd-1, Serine/threonine-protein phosphatase 2A activator 1 (Q7S6M5); cpr2, Peptidyl-prolyl cis-trans isomerase B (Q7S7Z6); cwc-27, Peptidyl-prolyl isomerase cwc-27 (Q7SBX8); fkr-4, FK506-binding protein 4 (Q7SCN0; by similarity); rrd-2, Serine/threonine-protein phosphatase 2A activator 2 (Q7SEF9); ppi-1, Peptidyl-prolyl cis-trans isomerase-like 1 (Q7SF72); cyp-3, Peptidyl-prolyl cis-trans isomerase H (Q7SG06); cyp-6, Peptidyl-prolyl cis-trans isomerase-like 4 (Q871A4); cyp41, 41 kDa peptidyl-prolyl cis-trans isomerase (Q9P3X9)
- Oryctolagus cuniculus (Rabbit): FKBP3, Peptidyl-prolyl cis-trans isomerase FKBP3 (O46638); FKBP4, Peptidyl-prolyl cis-trans isomerase FKBP4 (P27124); FKBP1A, Peptidyl-prolyl cis-trans isomerase FKBP1A (P62943; by similarity); PTPA, Serine/threonine-protein phosphatase 2A activator (Q28717; experimental; PMID:16380387); FKBP1B, Peptidyl-prolyl cis-trans isomerase FKBP1B (Q8HYX6); PPIA, Peptidyl-prolyl cis-trans isomerase A (Q9TTC6; by similarity)
- Pasteurella multocida (strain Pm70): tig, Trigger factor (P57980); slyD, FKBP-type peptidyl-prolyl cis-trans isomerase SlyD (Q9CKP2; experimental; PMID:16388577)
- Plasmodium falciparum (isolate 3D7): FKBP35, Peptidyl-prolyl cis-trans isomerase FKBP35 (Q8I4V8; experimental; PMID:15664653, PMID:15850699, PMID:23974147)
- Rattus norvegicus (Rat): Ppig, Peptidyl-prolyl cis-trans isomerase G (O55035; experimental; PMID:9525923); Ppia, Peptidyl-prolyl cis-trans isomerase A (P10111; by similarity); Ppib, Peptidyl-prolyl cis-trans isomerase B (P24368; by similarity); Ppif, Peptidyl-prolyl cis-trans isomerase F, mitochondrial (P29117; by similarity); Fkbp1b, Peptidyl-prolyl cis-trans isomerase FKBP1B (P97534); Fkbp8, Peptidyl-prolyl cis-trans isomerase FKBP8 (Q3B7U9); Fkbp5, Peptidyl-prolyl cis-trans isomerase FKBP5 (Q5U2T9; by similarity); Fkbp1a, Peptidyl-prolyl cis-trans isomerase FKBP1A (Q62658; by similarity); Fkbp9, Peptidyl-prolyl cis-trans isomerase FKBP9 (Q66H94); Ppid, Peptidyl-prolyl cis-trans isomerase D (Q6DGG0; by similarity); Ppil3, Peptidyl-prolyl cis-trans isomerase-like 3 (Q812D3); Fkbp4, Peptidyl-prolyl cis-trans isomerase FKBP4 (Q9QVC8)
- Saccharomyces cerevisiae (strain ATCC 204508 / S288c) (Baker's yeast): CPR1, Peptidyl-prolyl cis-trans isomerase (P14832; experimental; PMID:8431466); FPR1, FK506-binding protein 1 (P20081; experimental; PMID:1996117); ESS1, Peptidyl-prolyl cis-trans isomerase ESS1 (P22696; experimental; PMID:9867817); CPR2, Peptidyl-prolyl cis-trans isomerase B (P23285; experimental; PMID:1761234); CPR4, Peptidyl-prolyl cis-trans isomerase CPR4 (P25334); CPR3, Peptidyl-prolyl cis-trans isomerase C, mitochondrial (P25719; experimental; PMID:8431466); FPR2, Peptidyl-prolyl cis-trans isomerase FPR2 (P32472; experimental; PMID:1380159); CPR5, Peptidyl-prolyl cis-trans isomerase D (P35176); FPR3, Peptidyl-prolyl cis-trans isomerase (P38911; experimental; PMID:7525596, PMID:7925954, PMID:8051210); RRD1, Serine/threonine-protein phosphatase 2A activator 1 (P40454; experimental; PMID:16380387); CPR7, Peptidyl-prolyl cis-trans isomerase CYP7 (P47103); CPR6, Peptidyl-prolyl cis-trans isomerase CPR6 (P53691); CPR8, Peptidyl-prolyl cis-trans isomerase CYP8 (P53728); CWC27, Peptidyl-prolyl isomerase CWC27 (Q02770); FPR4, FK506-binding protein 4 (Q06205; experimental; PMID:16959570, PMID:23888048); RRD2, Serine/threonine-protein phosphatase 2A activator 2 (Q12461; experimental; PMID:16380387)
- Schizosaccharomyces pombe (strain 972 / ATCC 24843) (Fission yeast): rrd1, Serine/threonine-protein phosphatase 2A activator 1 (O36016); cyp7, Peptidylprolyl isomerase cyp7 (O42941); fkh1, Peptidyl-prolyl cis-trans isomerase (O42993); fkbp39, FK506-binding protein 39 kDa (O74191; experimental; PMID:10544281); pin1, Peptidyl-prolyl cis-trans isomerase pin1 (O74448); cyp3, Peptidyl-prolyl cis-trans isomerase cyp3 (O74729); cyp9, Peptidyl-prolyl cis-trans isomerase 9 (O74942); cyp4, Peptidyl-prolyl cis-trans isomerase B (O94273); ppi1, Peptidyl-prolyl cis-trans isomerase (P18253); ppi1, Peptidyl-prolyl cis-trans isomerase ppi1 (P87051); cyp8, Peptidyl-prolyl cis-trans isomerase cyp8 (Q09928); SPAC27F1.06c, Probable peptidyl-prolyl cis-trans isomerase C27F1.06c (Q10175); wis2, 40 kDa peptidyl-prolyl cis-trans isomerase (Q11004); rrd2, Serine/threonine-protein phosphatase 2A activator 2 (Q9P7H4); cyp6, Peptidyl-prolyl cis-trans isomerase cyp6 (Q9UUE4)
- Solanum lycopersicum (Tomato) (Lycopersicon esculentum): CYP, Peptidyl-prolyl cis-trans isomerase (P21568; experimental; PMID:1702215)
- Streptomyces antibioticus: cyp18, Peptidyl-prolyl cis-trans isomerase cyp18 (P83221; experimental; PMID:10400660)
- Theileria annulata: PIN1, Buparvaquone-resistant peptidyl-prolyl cis-trans isomerase NIMA-interacting 1 (P0DMT5; experimental; PMID:25624101); PIN1, Peptidyl-prolyl cis-trans isomerase NIMA-interacting 1 (Q4UG71; experimental; PMID:25624101)
- Toxoplasma gondii: Peptidyl-prolyl cis-trans isomerase (Q26994; experimental; PMID:8132648)
- Treponema pallidum (strain DSM 117211 / Nichols): ppiB, Probable peptidyl-prolyl cis-trans isomerase (O66105); slyD, FKBP-type peptidyl-prolyl cis-trans isomerase SlyD (O83369; experimental; PMID:16388577); tig, Trigger factor (O83519)
- Vibrio cholerae serotype O1 (strain ATCC 39315 / El Tor Inaba N16961): slyD, FKBP-type peptidyl-prolyl cis-trans isomerase SlyD (Q9KNX6; experimental; PMID:16388577); tig, Trigger factor (Q9KQS5); surA, Chaperone SurA (Q9KUS0; by sequence model)
- Yersinia pestis: slyD, FKBP-type peptidyl-prolyl cis-trans isomerase SlyD (Q7CFU4; experimental; PMID:16388577); surA, Chaperone SurA (Q7CG87; by sequence model); tig, Trigger factor (Q8ZC64; by sequence model)
- Zea mays (Maize): CYP, Peptidyl-prolyl cis-trans isomerase (P21569); Peptidyl-prolyl cis-trans isomerase, microsomal (Q10724; experimental; PMID:8645184)
- Acetivibrio thermocellus (strain ATCC 27405 / DSM 1237 / JCM 9322 / NBRC 103400 / NCIMB 10682 / NRRL B-4536 / VPI 7372) (Clostridium thermocellum): tig, Trigger factor (A3DJ09; by sequence model)
- Acidiphilium cryptum (strain JF-5): tig, Trigger factor (A5FX03; by sequence model)
- Acidothermus cellulolyticus (strain ATCC 43068 / DSM 8971 / 11B): tig, Trigger factor (A0LSU9; by sequence model)
- Acidovorax ebreus (strain TPSY) (Diaphorobacter sp. (strain TPSY)): tig, Trigger factor (B9MG13; by sequence model)
- Acidovorax sp. (strain JS42): tig, Trigger factor (A1W5B5; by sequence model)
- Acinetobacter baumannii (strain AB0057): tig, Trigger factor (B7I4X8; by sequence model)
- Acinetobacter baumannii (strain AB307-0294): tig, Trigger factor (B7H094; by sequence model)
- Acinetobacter baumannii (strain ACICU): tig, Trigger factor (B2I3C0; by sequence model)
- Acinetobacter baumannii (strain ATCC 17978 / DSM 105126 / CIP 53.77 / LMG 1025 / NCDC KC755 / 5377): tig, Trigger factor (A3M1Y6; by sequence model)
- Acinetobacter baumannii (strain AYE): tig, Trigger factor (B0V4R6; by sequence model)
- Acinetobacter baumannii (strain SDF): tig, Trigger factor (B0VKU6; by sequence model)
- Acinetobacter baylyi (strain ATCC 33305 / BD413 / ADP1): rotA, Peptidyl-prolyl cis-trans isomerase (P42693); tig, Trigger factor (Q6FEP9; by sequence model)
- Actinobacillus pleuropneumoniae serotype 3 (strain JL03): tig, Trigger factor (B0BRA0; by sequence model)
- Actinobacillus pleuropneumoniae serotype 5b (strain L20): tig, Trigger factor (A3N2F5; by sequence model)
- Actinobacillus pleuropneumoniae serotype 7 (strain AP76): tig, Trigger factor (B3GYI8; by sequence model)
- Actinobacillus succinogenes (strain ATCC 55618 / DSM 22257 / CCUG 43843 / 130Z): tig, Trigger factor (A6VME0; by sequence model)
- Aeromonas hydrophila: slyD, FKBP-type peptidyl-prolyl cis-trans isomerase SlyD (O07046); fkpA, FKBP-type peptidyl-prolyl cis-trans isomerase FkpA (O08437)
- Aeromonas hydrophila subsp. hydrophila (strain ATCC 7966 / DSM 30187 / BCRC 13018 / CCUG 14551 / JCM 1027 / KCTC 2358 / NCIMB 9240 / NCTC 8049): tig, Trigger factor (A0KJU0; by sequence model)
- Aeromonas salmonicida (strain A449): tig, Trigger factor (A4SM41; by sequence model)
- Afipia carboxidovorans (strain ATCC 49405 / DSM 1227 / KCTC 32145 / OM5) (Oligotropha carboxidovorans): tig, Trigger factor (B6JGU6; by sequence model)
- Agathobacter rectalis (strain ATCC 33656 / DSM 3377 / JCM 17463 / KCTC 5835 / VPI 0990) (Eubacterium rectale): tig, Trigger factor (C4ZGF3; by sequence model)
- Agrobacterium fabrum (strain C58 / ATCC 33970) (Agrobacterium tumefaciens (strain C58)): tig, Trigger factor (Q8UEU0; by sequence model)
- Akkermansia muciniphila (strain ATCC BAA-835 / DSM 22959 / JCM 33894 / BCRC 81048 / CCUG 64013 / CIP 107961 / Muc): tig, Trigger factor (B2UQZ3; by sequence model)
- Albidiferax ferrireducens (strain ATCC BAA-621 / DSM 15236 / T118) (Rhodoferax ferrireducens): tig, Trigger factor (Q21Y68; by sequence model); surA, Chaperone SurA (Q223E5; by sequence model)
- Alcanivorax borkumensis (strain ATCC 700651 / DSM 11573 / NCIMB 13689 / SK2): surA, Chaperone SurA (Q0VMV4; by sequence model); tig, Trigger factor (Q0VQ91; by sequence model)
- Aliarcobacter butzleri (strain RM4018) (Arcobacter butzleri): tig, Trigger factor (A8EVH6; by sequence model)
- Aliivibrio fischeri (strain ATCC 700601 / ES114) (Vibrio fischeri): tig, Trigger factor (Q5E6Q6; by sequence model); surA, Chaperone SurA (Q5E863; by sequence model)
- Aliivibrio fischeri (strain MJ11) (Vibrio fischeri): tig, Trigger factor (B5FBZ7; by sequence model)
- Aliivibrio salmonicida (strain LFI1238) (Vibrio salmonicida (strain LFI1238)): tig, Trigger factor (B6EHK2; by sequence model)
- Alkalilimnicola ehrlichii (strain ATCC BAA-1101 / DSM 17681 / MLHE-1): tig, Trigger factor (Q0A6A6; by sequence model); surA, Chaperone SurA (Q0AC82; by sequence model)
- Alkaliphilus metalliredigens (strain QYMF): tig, Trigger factor (A6TM60; by sequence model)
- Alkaliphilus oremlandii (strain OhILAs) (Clostridium oremlandii (strain OhILAs)): tig, Trigger factor (A8MIS9; by sequence model)
- Allium cepa (Onion): CYP, Peptidyl-prolyl cis-trans isomerase (P34887)
- Amanita muscaria (Fly agaric) (Agaricus muscarius): Cyp40, Peptidyl-prolyl cis-trans isomerase D (Q5U8Z7)
- Anaeromyxobacter dehalogenans (strain 2CP-C): tig, Trigger factor (Q2IEW0; by sequence model)
- Anaeromyxobacter sp. (strain Fw109-5): tig, Trigger factor (A7HFW0; by sequence model)
- Anaplasma marginale (strain St. Maries): tig, Trigger factor (Q5PBD1; by sequence model)
- Anaplasma phagocytophilum (strain HZ): tig, Trigger factor (Q2GJB3; by sequence model)
- Anoxybacillus flavithermus (strain DSM 21510 / WK1): tig, Trigger factor (B7GH24; by sequence model)
- Aotus nancymaae (Ma's night monkey): FKBP5, Peptidyl-prolyl cis-trans isomerase FKBP5 (Q9XT11; by similarity)
- Aotus trivirgatus (Three-striped night monkey) (Douroucouli): PPIA, Peptidyl-prolyl cis-trans isomerase A (Q6DTV9; by similarity)
- Aquifex aeolicus (strain VF5): tig, Trigger factor (O67358; by sequence model)
- Aromatoleum aromaticum (strain DSM 19018 / LMG 30748 / EbN1) (Azoarcus sp. (strain EbN1)): tig, Trigger factor (Q5P162; by sequence model); surA, Chaperone SurA (Q5P7I9; by sequence model)
- Arthrobacter sp. (strain FB24): tig, Trigger factor (A0JXL5; by sequence model)
- Aspergillus fumigatus (strain ATCC MYA-4609 / CBS 101355 / FGSC A1100 / Af293) (Neosartorya fumigata): fpr1B, FK506-binding protein 1B (Q4W9R2); cyp6, Peptidyl-prolyl cis-trans isomerase-like 4 (Q4WAQ9); cyp3, Peptidyl-prolyl cis-trans isomerase H (Q4WCM6); cyp1, Peptidyl-prolyl cis-trans isomerase-like 1 (Q4WCR3); cwc27, Peptidyl-prolyl isomerase cwc27 (Q4WE62); fpr2, FK506-binding protein 2 (Q4WHX4); cpr6, Peptidyl-prolyl cis-trans isomerase D (Q4WIF3); pin4, Peptidyl-prolyl cis-trans isomerase pin4 (Q4WJM6); fpr1A, FK506-binding protein 1A (Q4WLV6); cyp10, Peptidyl-prolyl cis-trans isomerase-like 3 (Q4WMB6); rrd1, Serine/threonine-protein phosphatase 2A activator 1 (Q4WMU5); fpr4, FK506-binding protein 4 (Q4WMV5; by similarity); cpr2, Peptidyl-prolyl cis-trans isomerase B (Q4WP12); rrd2, Serine/threonine-protein phosphatase 2A activator 2 (Q4WSA8); cyp8, Peptidyl-prolyl cis-trans isomerase-like 2 (Q4WVU5)
- Aspergillus nidulans (strain FGSC A4 / ATCC 38163 / CBS 112.46 / NRRL 194 / M139) (Emericella nidulans): rrd2, Serine/threonine-protein phosphatase 2A activator 2 (P0C153); fpr4, FK506-binding protein 4 (P0C1B0; by similarity); FKBP3, FK506-binding protein 1B (P0CY37); cyp3, Peptidyl-prolyl cis-trans isomerase H (Q5AQL0); cyp6, Peptidyl-prolyl cis-trans isomerase-like 4 (Q5ARI5); cyp1, Peptidyl-prolyl cis-trans isomerase-like 1 (Q5ASQ0); fkbB, FK506-binding protein 2 (Q5ATN7); cwc27, Peptidyl-prolyl isomerase cwc27 (Q5AUG9); cyp8, Peptidyl-prolyl cis-trans isomerase-like 2 (Q5AXT6); cpr6, Peptidyl-prolyl cis-trans isomerase D (Q5B4E7); cpr2, Peptidyl-prolyl cis-trans isomerase B (Q5B4R3); pin4, Peptidyl-prolyl cis-trans isomerase pin4 (Q5B5W1); rrd1, Serine/threonine-protein phosphatase 2A activator 1 (Q5B6C5); cyp10, Peptidyl-prolyl cis-trans isomerase-like 3 (Q5BAH7); fprA, FK506-binding protein 1A (Q6KBA8)
- Aspergillus oryzae (strain ATCC 42149 / RIB 40) (Yellow koji mold): cyp3, Peptidyl-prolyl cis-trans isomerase H (Q2TZ33); cpr6, Peptidyl-prolyl cis-trans isomerase D (Q2U0E0); cyp6, Peptidyl-prolyl cis-trans isomerase-like 4 (Q2U256); fpr1, FK506-binding protein 1 (Q2U316); cyp8, Peptidyl-prolyl cis-trans isomerase-like 2 (Q2U5W8); cyp1, Peptidyl-prolyl cis-trans isomerase-like 1 (Q2U6U0); rrd2, Serine/threonine-protein phosphatase 2A activator 2 (Q2UCL6); cpr2, Peptidyl-prolyl cis-trans isomerase B (Q2UGK2); rrd1, Serine/threonine-protein phosphatase 2A activator 1 (Q2UN27); fpr4, FK506-binding protein 4 (Q2UN37; by similarity); fpr2, FK506-binding protein 2 (Q2UPT7)
- Aster yellows witches'-broom phytoplasma (strain AYWB): tig, Trigger factor (Q2NJE2; by sequence model)
- Azoarcus olearius: tig, Trigger factor (A1K784; by sequence model)
- Azorhizobium caulinodans (strain ATCC 43989 / DSM 5975 / JCM 20966 / LMG 6465 / NBRC 14845 / NCIMB 13405 / ORS 571): tig, Trigger factor (A8HYF0; by sequence model)
- Azospirillum brasilense: tig, Trigger factor (Q9X6W7)
- Azotobacter chroococcum mcd 1: nifM, Putative peptidyl-prolyl cis-trans isomerase NifM (P23119)
- Azotobacter vinelandii: nifM, Putative peptidyl-prolyl cis-trans isomerase NifM (P14890)
- Azotobacter vinelandii (strain DJ / ATCC BAA-1303): tig, Trigger factor (C1DHE8; by sequence model)
- Bacillus anthracis: tig, Trigger factor (Q81LB8; by sequence model); prsA3, Foldase protein PrsA 3 (Q81QT1); prsA2, Foldase protein PrsA 2 (Q81TU1); prsA1, Foldase protein PrsA 1 (Q81U45)
- Bacillus anthracis (strain A0248): tig, Trigger factor (C3P9F8; by sequence model)
- Bacillus anthracis (strain CDC 684 / NRRL 3495): tig, Trigger factor (C3L705; by sequence model)
- Bacillus cereus (strain 03BB102): tig, Trigger factor (C1ETR9; by sequence model)
- Bacillus cereus (strain AH187): tig, Trigger factor (B7HQN3; by sequence model)
- Bacillus cereus (strain AH820): tig, Trigger factor (B7JQ66; by sequence model)
- Bacillus cereus (strain ATCC 10987 / NRS 248): tig, Trigger factor (Q72ZV3; by sequence model)
- Bacillus cereus (strain ATCC 14579 / DSM 31 / CCUG 7414 / JCM 2152 / NBRC 15305 / NCIMB 9373 / NCTC 2599 / NRRL B-3711): tig, Trigger factor (Q812Q9; by sequence model); prsA4, Foldase protein PrsA 4 (Q81CB1); prsA3, Foldase protein PrsA 3 (Q81DT1); prsA2, Foldase protein PrsA 2 (Q81GN0); prsA1, Foldase protein PrsA 1 (Q81GY5)
- Bacillus cereus (strain B4264): tig, Trigger factor (B7HEA5; by sequence model)
- Bacillus cereus (strain G9842): tig, Trigger factor (B7IIY4; by sequence model)
- Bacillus cereus (strain Q1): tig, Trigger factor (B9IZ48; by sequence model)
- Bacillus cereus (strain ZK / E33L): tig, Trigger factor (Q633X1; by sequence model)
- Bacillus cytotoxicus (strain DSM 22905 / CIP 110041 / 391-98 / NVH 391-98): tig, Trigger factor (A7GTF2; by sequence model)
- Bacillus licheniformis (strain ATCC 14580 / DSM 13 / JCM 2505 / CCUG 7422 / NBRC 12200 / NCIMB 9375 / NCTC 10341 / NRRL NRS-1264 / Gibson 46): tig, Trigger factor (Q65GJ3; by sequence model)
- Bacillus mycoides (strain KBAB4) (Bacillus weihenstephanensis): tig, Trigger factor (A9VIU7; by sequence model)
- Bacillus pumilus (strain SAFR-032): tig, Trigger factor (A8FFW0; by sequence model)
- Bacillus subtilis (strain 168): prsA, Foldase protein PrsA (P24327); ppiB, Peptidyl-prolyl cis-trans isomerase B (P35137); yacD, Putative peptidyl-prolyl cis-trans isomerase YacD (P37566); tig, Trigger factor (P80698)
- Bacillus thuringiensis (strain Al Hakam): tig, Trigger factor (A0RJ90; by sequence model)
- Bacillus thuringiensis subsp. konkukian (strain 97-27): tig, Trigger factor (Q6HD53; by sequence model)
- Bacillus velezensis (strain DSM 23117 / BGSC 10A6 / LMG 26770 / FZB42) (Bacillus amyloliquefaciens subsp. plantarum): tig, Trigger factor (A7Z7B3; by sequence model)
- Bacteroides thetaiotaomicron (strain ATCC 29148 / DSM 2079 / JCM 5827 / CCUG 10774 / NCTC 10582 / VPI-5482 / E50): bamJ, Outer membrane protein assembly factor BamJ (Q8A1P7; by sequence model)
- Bartonella bacilliformis (strain ATCC 35685 / KC583 / Herrer 020/F12,63): tig, Trigger factor (A1USB3; by sequence model)
- Bartonella henselae (strain ATCC 49882 / DSM 28221 / CCUG 30454 / Houston 1) (Rochalimaea henselae): tig, Trigger factor (Q6G3Y8; by sequence model)
- Bartonella quintana (strain Toulouse) (Rochalimaea quintana): tig, Trigger factor (Q6FZK6; by sequence model)
- Bartonella tribocorum (strain DSM 28219 / CCUG 45778 / CIP 105476 / IBS 506): tig, Trigger factor (A9ISC1; by sequence model)
- Baumannia cicadellinicola subsp. Homalodisca coagulata: surA, Chaperone SurA (Q1LSS0; by sequence model); tig, Trigger factor (Q1LTJ8; by sequence model)
- Bdellovibrio bacteriovorus (strain ATCC 15356 / DSM 50701 / NCIMB 9529 / HD100): tig, Trigger factor (Q6MH01; by sequence model)
- Beijerinckia indica subsp. indica (strain ATCC 9039 / DSM 1715 / NCIMB 8712): tig, Trigger factor (B2IGP4; by sequence model)
- Betula pendula (European white birch) (Betula verrucosa): Peptidyl-prolyl cis-trans isomerase (P81531)
- Beutenbergia cavernae (strain ATCC BAA-8 / DSM 12333 / CCUG 43141 / JCM 11478 / NBRC 16432 / NCIMB 13614 / HKI 0122): tig, Trigger factor (C5BXG1; by sequence model)
- Bifidobacterium adolescentis (strain ATCC 15703 / DSM 20083 / NCTC 11814 / E194a): tig, Trigger factor (A1A236; by sequence model)
- Bifidobacterium animalis subsp. lactis (strain AD011): tig, Trigger factor (B8DTD1; by sequence model)
- Bifidobacterium longum (strain DJO10A): tig, Trigger factor (B3DSL6; by sequence model)
- Bifidobacterium longum (strain NCC 2705): tig, Trigger factor (Q8G5Q7; by sequence model)
- Bifidobacterium longum subsp. infantis (strain ATCC 15697 / DSM 20088 / JCM 1222 / NCTC 11817 / S12): tig, Trigger factor (B7GSV7; by sequence model)
- Blattella germanica (German cockroach) (Blatta germanica): CYPA, Peptidyl-prolyl cis-trans isomerase (P54985)
- Blochmanniella pennsylvanica (strain BPEN): surA, Chaperone SurA (Q493R5; by sequence model)
- Bordetella avium (strain 197N): surA, Chaperone SurA (Q2KXA6; by sequence model); tig, Trigger factor (Q2L258; by sequence model)
- Bordetella bronchiseptica (strain ATCC BAA-588 / NCTC 13252 / RB50) (Alcaligenes bronchisepticus): BB3803, Probable parvulin-type peptidyl-prolyl cis-trans isomerase (Q7WCX5); surA, Chaperone SurA (Q7WG19; by sequence model); tig, Trigger factor (Q7WK84; by sequence model)
- Bordetella parapertussis (strain 12822 / ATCC BAA-587 / NCTC 13253): surA, Chaperone SurA (Q7W4J5; by sequence model); BPP3352, Probable parvulin-type peptidyl-prolyl cis-trans isomerase (Q7W5E0); tig, Trigger factor (Q7W8X3; by sequence model)
- Bordetella pertussis (strain Tohama I / ATCC BAA-589 / NCTC 13251): BP3561, Probable parvulin-type peptidyl-prolyl cis-trans isomerase (P40415); surA, Chaperone SurA (Q7VU12; by sequence model); tig, Trigger factor (Q7VXI8; by sequence model)
- Bordetella petrii (strain ATCC BAA-461 / DSM 12804 / CCUG 43448 / CIP 107267 / Se-1111R): tig, Trigger factor (A9IR57; by sequence model)
- Borrelia duttonii (strain Ly): tig, Trigger factor (B5RMG0; by sequence model)
- Borrelia garinii subsp. bavariensis (strain ATCC BAA-2496 / DSM 23469 / PBi) (Borreliella bavariensis): tig, Trigger factor (Q660R3; by sequence model)
- Borrelia hermsii (strain HS1 / DAH): tig, Trigger factor (B2S0V7; by sequence model)
